Regulon: Nfa3720 regulon
Organism: Rhodococcus erythropolis PR4
Source: RegPrecise 3
Regulator type: Transcription factor
Size: 3 genes in 1 operons
Method: comparative genomics reconstruction; positions are relative to the first gene's start codon
Biological process: Multidrug resistance; Multidrug efflux
Regulator family: GntR/Others
Regulator locus tag: RER_12520
Regulog: Nfa3720 - Nocardiaceae

Regulated operons:
Operon Nfa3720-lp_2743-lp_2744
  Site: TATGGTTCATTACATGAGCAATGAACCAGT at -51 (score 6.6)
  Nfa3720 (RER_12520): Transcriptional regulator, GntR family
  lp_2743 (RER_12510): ABC-type multidrug transport system, ATPase component
  lp_2744 (RER_12500): ABC-type multidrug transport system, permease component
